# (S)-2,3,4,5-Tetrahydropyridine-2-carboxylate + NAD+ + 2 H2O <=> L-2-Aminoadipate + NADH + H+
KEGG reaction R11231

[Equation]
(S)-2,3,4,5-Tetrahydropyridine-2-carboxylate + NAD+ + 2 H2O <=> L-2-Aminoadipate + NADH + H+

[Compounds]
- H2O (C00001, H2O)
- NAD+ (C00003, C21H28N7O14P2)
- NADH (C00004, C21H29N7O14P2)
- H+ (C00080, H)
- (S)-2,3,4,5-Tetrahydropyridine-2-carboxylate (C00450, C6H9NO2)
- L-2-Aminoadipate (C00956, C6H11NO4)

[Substrate-product pairs]
- (S)-2,3,4,5-Tetrahydropyridine-2-carboxylate / L-2-Aminoadipate (RC00216)

[Enzymes]
- L-aminoadipate-semialdehyde dehydrogenase (EC 1.2.1.31)

[Comment]
- the second step of two-step reaction (see R03102, R02317+R11231)

[Cross-references]
- RHEA: 49479
